Source: MetaCyc pathway diagram

Processes:
1. A + androst-4-ene-3,17-dione => A(H2) + androsta-1,4-diene-3,17-dione
   catalysed by: KstD (needs or is activated by 17-β-hydroxy-5-α-androstan-3-one); TesH; KSTD1
2. H+ + O2 + androsta-1,4-diene-3,17-dione + NADH => NAD+ + 9α-hydroxyandrosta-1,4-diene-3,17-dione + H2O
   catalysed by: 3-ketosteroid 9α-hydroxylase reductase component; 3-ketosteroid 9α-hydroxylase (KshA, KshB); 3-ketosteroid 9α-hydroxylase complex (KshA, KshB) (needs or is activated by a Rieske [2Fe-2S] iron-sulfur cluster, Fe2+, a [2Fe-2S] iron-sulfur cluster, FAD) (inhibited by o-phenanthroline, Zn2+)
3. 9α-hydroxyandrosta-1,4-diene-3,17-dione => 3-hydroxy-9,10-secoandrosta-1,3,5(10)-triene-9,17-dione
4. FMNH2 + 3-hydroxy-9,10-secoandrosta-1,3,5(10)-triene-9,17-dione + O2 => H+ + FMN + 3,4-dihydroxy-9,10-secoandrosta-1,3,5(10)-triene-9,17-dione + H2O
   catalysed by: HsaA
5. O2 + 3,4-dihydroxy-9,10-secoandrosta-1,3,5(10)-triene-9,17-dione => H+ + (1E,2Z)-3-hydroxy-5,9,17-trioxo-4,5:9,10-disecoandrosta-1 (10),2-dien-4-oate
   catalysed by: HsaC; TesB
6. H2O + (1E,2Z)-3-hydroxy-5,9,17-trioxo-4,5:9,10-disecoandrosta-1 (10),2-dien-4-oate => (2Z,4Z)-2-hydroxyhexa-2,4-dienoate + H+ + 3-[(3aS,4S,7aS)-7a-methyl-1,5-dioxo-octahydro-1H-inden-4-yl]propanoate
   catalysed by: TesD; HsaD
7. coenzyme A + 3-[(3aS,4S,7aS)-7a-methyl-1,5-dioxo-octahydro-1H-inden-4-yl]propanoate + ATP => diphosphate + AMP + 3-[(3aS,4S,7aS)-7a-methyl-1,5-dioxo-octahydro-1H-inden-4-yl]propanoyl-CoA
   catalysed by: ro04595; medium-chain acyl-CoA synthetase [peroxisomal membrane]; Rv3561
8. 3-[(3aS,4S,7aS)-7a-methyl-1,5-dioxo-octahydro-1H-inden-4-yl]propanoyl-CoA + H+ + NADPH => 5-hydroxy-3-[(3aS,4S,5R,7aS)-7a-methyl-1,5-dioxo-octahydro-1H-inden-4-yl]propanoyl-CoA + NADP+
9. 5-hydroxy-3-[(3aS,4S,5R,7aS)-7a-methyl-1,5-dioxo-octahydro-1H-inden-4-yl]propanoyl-CoA + A => (2E)-3-[(3aS,4S,5R,7aS)-5-hydroxy-7a-methyl-1-oxo-octahydro-1H-inden-4-yl]prop-2-enoyl-CoA + A(H2)
   catalysed by: 07030; Rv3560c
10. H2O + (2E)-3-[(3aS,4S,5R,7aS)-5-hydroxy-7a-methyl-1-oxo-octahydro-1H-inden-4-yl]prop-2-enoyl-CoA => 3-[(3aS,4S,5R,7aS)-5-hydroxy-7a-methyl-1-oxo-octahydro-1H-inden-4-yl]-3-hydroxypropanoyl-CoA
11. 3-[(3aS,4S,5R,7aS)-5-hydroxy-7a-methyl-1-oxo-octahydro-1H-inden-4-yl]-3-hydroxypropanoyl-CoA + NAD+ => H+ + NADH + 3-[(3aS,4S,5R,7aS)-5-hydroxy-7a-methyl-1-oxo-octahydro-1H-inden-4-yl]-3-oxopropanoyl-CoA
12. H2O + 3-[(3aS,4S,5R,7aS)-5-hydroxy-7a-methyl-1-oxo-octahydro-1H-inden-4-yl]-3-oxopropanoyl-CoA => 3-[(3aS,4S,5R,7aS)-5-hydroxy-7a-methyl-1-oxo-octahydro-1H-indene-4-carboxylate + acetyl-CoA
13. H2O + (2Z,4Z)-2-hydroxyhexa-2,4-dienoate => (S)-4-hydroxy-2-oxohexanoate
   catalysed by: HsaE; TesE
14. (S)-4-hydroxy-2-oxohexanoate => pyruvate + 1-propanal
   catalysed by: TesG; HsaF
15. 1-propanal + NAD+ + coenzyme A <=> H+ + propanoyl-CoA + NADH
   catalysed by: PduP; HsaG; acetaldehyde dehydrogenase; TesF

This is the pathway androstenedione degradation I (aerobic)

Identifier: PWY-6944
